MNXR152904: GlcNAc-anhMurNAc tetrapeptide transport in via proton symport (periplasm)

Reaction: PMF [side 1] + an N-acetyl-D-glucosamine-(anhydrous)-N-acetylmuramoyl-tetrapeptide [side 1] = PMF [side 2] + an N-acetyl-D-glucosamine-(anhydrous)-N-acetylmuramoyl-tetrapeptide [side 2]
Mass and charge balanced. Transport between compartments.
Compounds:
- PMF (MNXM01; mnx:PMF), H, charge 1, SMILES [H+]
- an N-acetyl-D-glucosamine-(anhydrous)-N-acetylmuramoyl-tetrapeptide (MNXM739016; metacycM:CPD0-2292), C36H57N7O18*, charge -1, SMILES [*]C([NH3+])CCC[C@H](NC(=O)CC[C@@H](NC(=O)[C@H](C)NC(=O)[C@@H](C)O[C@H]1[C@H](O[C@@H]2O[C@H](CO)[C@@H](O)[C@H](O)[C@H]2NC(C)=O)C2COC(O2)[C@@H]1NC(C)=O)C(=O)[O-])C(=O)N[C@H](C)C(=O)[O-]

The same reaction in each source database:
- ModelSEED rxn08079 (GlcNAc-anhMurNAc tetrapeptide transport in via proton symport (periplasm); AGM4Pt2pp; GlcNAc-anhMurNAc tetrapeptide transport in via proton symport): H+ [outside] + N-Acetyl-D-glucosamine(anhydrous)N-Acetylmuramyl-tetrapeptide [outside] = H+ [inside] + N-Acetyl-D-glucosamine(anhydrous)N-Acetylmuramyl-tetrapeptide [inside]
